Metabolomic Profiling Reveals Protective Effects and Mechanisms of Sea Buckthorn Sterol against Carbon Tetrachloride-Induced Acute Liver Injury in Rats
Metabolomic Profiling Reveals Protective Effects and Mechanisms of Sea Buckthorn Sterol against Carbon Tetrachloride-Induced Acute Liver Injury in Rats. Changting Sheng, et al. Molecules. 2022 Apr;27(7):2224. PMC9000363, F12

Metabolite pathway. Summary diagram of metabolic pathway relationships. The up-regulated substances are represented in red font, and the down-regulated substances are represented in green font. Dashed lines represent indirect relationships between substances, and solid lines represent direct relationships between substances.
